4-hydroxybenzoate polyprenyltransferase
Rhea reaction RHEA:44556

Enzyme classification: EC 2.5.1.39, 4-hydroxybenzoate polyprenyltransferase
Equation: all-trans-hexaprenyl diphosphate + 4-hydroxybenzoate = 4-hydroxy-3-(all-trans-hexaprenyl)benzoate + diphosphate
Participants:
- all-trans-hexaprenyl diphosphate [all-trans-hexaprenyl diphosphate(3−)]: CHEBI:58179; formula C30H49O7P2, charge -3; SMILES CC(C)=CCC/C(C)=C/CC/C(C)=C/CC/C(C)=C/CC/C(C)=C/CC/C(C)=C/COP(=O)([O-])OP(=O)([O-])[O-]
- 4-hydroxybenzoate: CHEBI:17879; formula C7H5O3, charge -1; SMILES O=C([O-])c1ccc(O)cc1
- 4-hydroxy-3-(all-trans-hexaprenyl)benzoate [4-hydroxy-3-all-trans-hexaprenylbenzoate]: CHEBI:84492; formula C37H53O3, charge -1; SMILES CC(C)=CCC/C(C)=C/CC/C(C)=C/CC/C(C)=C/CC/C(C)=C/CC/C(C)=C/Cc1cc(C(=O)[O-])ccc1O
- diphosphate [diphosphate(3−)]: CHEBI:33019; formula HO7P2, charge -3; SMILES O=P([O-])([O-])OP(=O)([O-])O
Reaction SMILES (left to right): CC(C)=CCC/C(C)=C/CC/C(C)=C/CC/C(C)=C/CC/C(C)=C/CC/C(C)=C/COP(=O)([O-])OP(=O)([O-])[O-].O=C([O-])C1=CC=C(O)C=C1>>CC(C)=CCC/C(C)=C/CC/C(C)=C/CC/C(C)=C/CC/C(C)=C/CC/C(C)=C/CC1=CC(C(=O)[O-])=CC=C1O.O=P([O-])([O-])OP(=O)([O-])O
Status: approved, chemically balanced.
Gene Ontology function: GO:0008412 4-hydroxybenzoate polyprenyltransferase activity
Cross-references: MetaCyc RXN-9003; KEGG R05616
Specific form of: an all-trans-polyprenyl diphosphate + 4-hydroxybenzoate = a 4-hydroxy-3-(all-trans-polyprenyl)benzoate + diphosphate (RHEA:44504)

Literature: PMID:17482885, PMID:16501255, PMID:24911838, PMID:1740455
